Reaction catalysed:
- L-arginine + H2O = L-citrulline + NH4(+)
Rhea reactions: L-arginine + H2O = L-citrulline + NH4(+) (RHEA:19597)
Pathways recorded on its proteins:
- Amino-acid degradation; L-arginine degradation via ADI pathway; carbamoyl phosphate from L-arginine (148)

Swiss-Prot proteins (148 in 146 organisms):
- Aliivibrio fischeri (strain ATCC 700601 / ES114) (Vibrio fischeri): arcA (Q5E7U3)
- Aliivibrio fischeri (strain MJ11) (Vibrio fischeri): arcA (B5F9Q1)
- Aliivibrio salmonicida (strain LFI1238) (Vibrio salmonicida (strain LFI1238)): arcA (B6EMS7)
- Bacillus cereus (strain AH820): arcA (B7JN59)
- Bacillus cereus (strain ATCC 10987 / NRS 248): arcA (Q73E87)
- Bacillus cereus (strain ATCC 14579 / DSM 31 / CCUG 7414 / JCM 2152 / NBRC 15305 / NCIMB 9373 / NCTC 2599 / NRRL B-3711): arcA (Q81II1)
- Bacillus cereus (strain B4264): arcA (B7H7F6)
- Bacillus cereus (strain G9842): arcA (B7IV32)
- Bacillus cytotoxicus (strain DSM 22905 / CIP 110041 / 391-98 / NVH 391-98): arcA (A7GKP8)
- Bacillus licheniformis (strain ATCC 14580 / DSM 13 / JCM 2505 / CCUG 7422 / NBRC 12200 / NCIMB 9375 / NCTC 10341 / NRRL NRS-1264 / Gibson 46): arcA (O86131)
- Bacillus thuringiensis (strain Al Hakam): arcA (A0R969)
- Bacillus thuringiensis subsp. konkukian (strain 97-27): arcA (Q6HP29)
- Borrelia duttonii (strain Ly): arcA (B5RN40)
- Borrelia garinii subsp. bavariensis (strain ATCC BAA-2496 / DSM 23469 / PBi) (Borreliella bavariensis): arcA (Q65ZT1)
- Borrelia recurrentis (strain A1): arcA (B5RQH8)
- Borrelia turicatae (strain 91E135): arcA (A1R0R8)
- Borreliella afzelii (Borrelia afzelii): arcA (O51896)
- Borreliella afzelii (strain PKo) (Borrelia afzelii): arcA (Q0SM08)
- Borreliella burgdorferi (strain ATCC 35210 / DSM 4680 / CIP 102532 / B31) (Borrelia burgdorferi): arcA (O51781)
- Borreliella burgdorferi (strain ZS7) (Borrelia burgdorferi): arcA (B7J0T5)
- Bradyrhizobium diazoefficiens (strain JCM 10833 / BCRC 13528 / IAM 13628 / NBRC 14792 / USDA 110): arcA (Q89DX7)
- Burkholderia mallei (strain ATCC 23344): arcA (Q62KD9)
- Burkholderia pseudomallei (strain K96243): arcA (Q63U73)
- Chelativorans sp. (strain BNC1): arcA (Q11G43)
- Chromobacterium violaceum (strain ATCC 12472 / DSM 30191 / JCM 1249 / CCUG 213 / NBRC 12614 / NCIMB 9131 / NCTC 9757 / MK): arcA (Q7NRJ9)
- Clostridium perfringens (strain 13 / Type A): arcA (P0C2E1)
- Clostridium perfringens (strain ATCC 13124 / DSM 756 / JCM 1290 / NCIMB 6125 / NCTC 8237 / Type A): arcA (Q0TUR5)
- Clostridium perfringens (strain SM101 / Type A): arcA (Q0SWK6)
- Corynebacterium aurimucosum (strain ATCC 700975 / DSM 44827 / CIP 107346 / CN-1) (Corynebacterium nigricans): arcA (C3PEE7)
- Cutibacterium acnes (strain DSM 16379 / KPA171202) (Propionibacterium acnes): arcA (Q6AA78)
- Dichelobacter nodosus (strain VCS1703A): arcA (A5EXR1)
- Dinoroseobacter shibae (strain DSM 16493 / NCIMB 14021 / DFL 12): arcA (A8LN36)
- Ectopseudomonas mendocina (strain ymp) (Pseudomonas mendocina): arcA (A4XRA9)
- Enterococcus faecalis (strain ATCC 700802 / V583): arcA (Q93K67)
- Escherichia coli O1:K1 / APEC: arcA (A1AJF5)
- Escherichia coli O6:H1 (strain CFT073 / ATCC 700928 / UPEC): arcA (Q8FAD9)
- Escherichia coli O7:K1 (strain IAI39 / ExPEC): arcA (B7NUG6)
- Escherichia coli O81 (strain ED1a): arcA (B7MSY5)
- Escherichia fergusonii (strain ATCC 35469 / DSM 13698 / CCUG 18766 / IAM 14443 / JCM 21226 / LMG 7866 / NBRC 102419 / NCTC 12128 / CDC 0568-73): arcA (B7LMS3)
- Hahella chejuensis (strain KCTC 2396): arcA (Q2SB21)
- Halobacterium salinarum (strain ATCC 29341 / DSM 671 / R1): arcA (B0R9X5)
- Halothermothrix orenii (strain H 168 / OCM 544 / DSM 9562): arcA (B8D2J5)
- Lactococcus lactis subsp. cremoris (strain MG1363): arcA (Q9K576)
- Lactococcus lactis subsp. lactis (strain IL1403) (Streptococcus lactis): arcA (P58013)
- Latilactobacillus sakei (Lactobacillus sakei): arcA (O53088)
- Latilactobacillus sakei subsp. sakei (strain 23K) (Lactobacillus sakei subsp. sakei): arcA (Q38YQ6)
- Lentilactobacillus hilgardii (Lactobacillus hilgardii): arcA (Q8G999)
- Levilactobacillus brevis (strain ATCC 367 / BCRC 12310 / CIP 105137 / JCM 1170 / LMG 11437 / NCIMB 947 / NCTC 947) (Lactobacillus brevis): arcA (Q03NY8)
- Limosilactobacillus fermentum (strain NBRC 3956 / LMG 18251) (Lactobacillus fermentum): arcA (B2GAF4)
- Limosilactobacillus reuteri (strain DSM 20016) (Lactobacillus reuteri): arcA (A5VIN9)
- Limosilactobacillus reuteri subsp. reuteri (strain JCM 1112) (Lactobacillus reuteri): arcA (B2G669)
- Listeria innocua serovar 6a (strain ATCC BAA-680 / CLIP 11262): arcA (Q92FR7)
- Listeria monocytogenes serotype 4a (strain HCC23): arcA (B8DAM3)
- Listeria monocytogenes serotype 4b (strain CLIP80459): arcA (C1KV84)
- Listeria monocytogenes serotype 4b (strain F2365): arcA (Q725C1)
- Listeria monocytogenes serovar 1/2a (strain ATCC BAA-679 / EGD-e): arcA (Q8YAS0)
- Listeria welshimeri serovar 6b (strain ATCC 35897 / DSM 20650 / CCUG 15529 / CIP 8149 / NCTC 11857 / SLCC 5334 / V8): arcA (A0AEM0)
- Marinomonas sp. (strain MWYL1): arcA (A6VWS0)
- Mesorhizobium japonicum (strain LMG 29417 / CECT 9101 / MAFF 303099) (Mesorhizobium loti (strain MAFF 303099)): arcA (Q988I1)
- Metamycoplasma arthritidis (strain 158L3-1) (Mycoplasma arthritidis): arcA (B3PNI8)
- Metamycoplasma hominis (Mycoplasma hominis): arcA (P41141)
- Mycobacterium avium (strain 104): arcA (A0QBT9)
- Mycobacterium bovis (strain ATCC BAA-935 / AF2122/97): arcA (P63552)
- Mycobacterium bovis (strain BCG / Pasteur 1173P2): arcA (A1KHD9)
- Mycobacterium bovis (strain BCG / Tokyo 172 / ATCC 35737 / TMC 1019): arcA (C1ALZ2)
- Mycobacterium marinum (strain ATCC BAA-535 / M): arcA (B2HDL4)
- Mycobacterium tuberculosis (strain ATCC 25177 / H37Ra): arcA (A5U144)
- Mycobacterium tuberculosis (strain ATCC 25618 / H37Rv): arcA (P9WQ05)
- Mycobacterium tuberculosis (strain CDC 1551 / Oshkosh): arcA (P9WQ04)
- Mycobacterium ulcerans (strain Agy99): arcA (A0PW79)
- Mycolicibacterium gilvum (strain PYR-GCK) (Mycobacterium gilvum (strain PYR-GCK)): arcA (A4T6Q0)
- Mycoplasma capricolum subsp. capricolum (strain California kid / ATCC 27343 / NCTC 10154): arcA (Q2ST29)
- Mycoplasmoides pneumoniae (strain ATCC 29342 / M129 / Subtype 1) (Mycoplasma pneumoniae): arcA (P75475)
- Mycoplasmopsis arginini (Mycoplasma arginini): arcA (P23793)
- Oenococcus oeni (strain ATCC BAA-331 / PSU-1): arcA (Q04EV5)
- Pediococcus pentosaceus (strain ATCC 25745 / CCUG 21536 / LMG 10740 / 183-1w): arcA (Q03DS2)
- Pseudomonas aeruginosa (strain ATCC 15692 / DSM 22644 / CIP 104116 / JCM 14847 / LMG 12228 / 1C / PRS 101 / PAO1): arcA (P13981)
- Pseudomonas putida (Arthrobacter siderocapsulatus): arcA (P41142)
- Pseudomonas putida (strain ATCC 47054 / DSM 6125 / CFBP 8728 / NCIMB 11950 / KT2440): arcA (Q88P52)
- Rhizobium etli: arcA (O31017)
- Rhizobium etli (strain CIAT 652): arcA (B3PWQ6)
- Rhizobium meliloti (strain 1021) (Ensifer meliloti) (Sinorhizobium meliloti): arcA1 (Q92ZT2), arcA2 (Q92YG5)
- Rhodococcus erythropolis (strain PR4 / NBRC 100887): arcA (C1A399)
- Rhodococcus jostii (strain RHA1): arcA (Q0S4V3)
- Rhodococcus opacus (strain B4): arcA (C1AXW8)
- Salmonella arizonae (strain ATCC BAA-731 / CDC346-86 / RSK2980): arcA (A9MEV5)
- Salmonella choleraesuis (strain SC-B67): arcA (Q57GD5)
- Salmonella paratyphi C (strain RKS4594): arcA (C0Q7C5)
- Salmonella typhi: arcA (Q8Z125)
- Salmonella typhimurium (strain LT2 / SGSC1412 / ATCC 700720): arcA (Q8ZK33)
- Staphylococcus aureus (strain COL): arcA (Q5HCR2)
- Staphylococcus aureus (strain JH1): arcA (A6U519)
- Staphylococcus aureus (strain JH9): arcA (A5IW62)
- Staphylococcus aureus (strain MRSA252): arcA (Q6GDG7)
- Staphylococcus aureus (strain MSSA476): arcA (Q6G639)
- Staphylococcus aureus (strain MW2): arcA (Q8NUK7)
- Staphylococcus aureus (strain Mu3 / ATCC 700698): arcA (A7X719)
- Staphylococcus aureus (strain Mu50 / ATCC 700699): arcA (P63553)
- Staphylococcus aureus (strain N315): arcA (P63554)
- Staphylococcus aureus (strain NCTC 8325 / PS 47): arcA (Q2FUX7)
- Staphylococcus aureus (strain Newman): arcA (A6QKC4)
- Staphylococcus aureus (strain bovine RF122 / ET3-1): arcA (Q2YZ66)
- Staphylococcus epidermidis (strain ATCC 12228 / FDA PCI 1200): arcA1 (Q8CQG5), arcA2 (Q8CMW1)
- Staphylococcus epidermidis (strain ATCC 35984 / DSM 28319 / BCRC 17069 / CCUG 31568 / BM 3577 / RP62A): arcA (Q5HKU2)
- Staphylococcus haemolyticus (strain JCSC1435): arcA (Q4L9J9)
- Streptococcus agalactiae serotype III (strain NEM316): arcA (Q8E2K0)
- Streptococcus agalactiae serotype Ia (strain ATCC 27591 / A909 / CDC SS700): arcA (Q3JYE2)
- Streptococcus agalactiae serotype V (strain ATCC BAA-611 / 2603 V/R): arcA (Q8DWQ2)
- Streptococcus equi subsp. equi (strain 4047): arcA (C0MBK4)
- Streptococcus equi subsp. zooepidemicus (strain H70): arcA (C0MD79)
- Streptococcus equi subsp. zooepidemicus (strain MGCS10565): arcA (B4U1S0)
- Streptococcus gordonii (strain Challis / ATCC 35105 / BCRC 15272 / CH1 / DL1 / V288): arcA (A8AYL1)
- Streptococcus pneumoniae (strain 70585): arcA (C1CAZ3)
- Streptococcus pneumoniae (strain ATCC 700669 / Spain 23F-1): arcA (B8ZPY7)
- Streptococcus pneumoniae (strain CGSP14): arcA (B2ING9)
- Streptococcus pneumoniae (strain Hungary19A-6): arcA (B1I9W0)
- Streptococcus pneumoniae (strain JJA): arcA (C1CHE6)
- Streptococcus pneumoniae (strain P1031): arcA (C1CNC2)
- Streptococcus pneumoniae (strain Taiwan19F-14): arcA (C1CU66)
- Streptococcus pneumoniae serotype 19F (strain G54): arcA (B5E3F7)
- Streptococcus pneumoniae serotype 4 (strain ATCC BAA-334 / TIGR4): arcA (Q97NA4)
- Streptococcus pyogenes: arcA (P0C0B3)
- Streptococcus pyogenes serotype M1: arcA (P0C0B4)
- Streptococcus pyogenes serotype M12 (strain MGAS2096): arcA (Q1JAR2)
- Streptococcus pyogenes serotype M12 (strain MGAS9429): arcA (Q1JKW3)
- Streptococcus pyogenes serotype M18 (strain MGAS8232): arcA (P68770)
- Streptococcus pyogenes serotype M2 (strain MGAS10270): arcA (Q1JFY9)
- Streptococcus pyogenes serotype M28 (strain MGAS6180): arcA (Q48SI7)
- Streptococcus pyogenes serotype M3 (strain ATCC BAA-595 / MGAS315): arcA (P0CZ64)
- Streptococcus pyogenes serotype M3 (strain SSI-1): arcA (P0CZ65)
- Streptococcus pyogenes serotype M4 (strain MGAS10750): arcA (Q1J5Q4)
- Streptococcus pyogenes serotype M49 (strain NZ131): arcA (B5XMC3)
- Streptococcus pyogenes serotype M5 (strain Manfredo): arcA (P58827)
- Streptococcus pyogenes serotype M6 (strain ATCC BAA-946 / MGAS10394): arcA (Q5XAY2)
- Streptococcus sanguinis (strain SK36): arcA (A3CLW6)
- Streptococcus uberis (strain ATCC BAA-854 / 0140J): arcA (B9DUZ0)
- Streptomyces coelicolor (strain ATCC BAA-471 / A3(2) / M145): arcA (Q9RJN1)
- Tolumonas auensis (strain DSM 9187 / NBRC 110442 / TA 4): arcA (C4LA78)
- Treponema denticola (strain ATCC 35405 / DSM 14222 / CIP 103919 / JCM 8153 / KCTC 15104): arcA (Q73QJ2)
- Vibrio campbellii (strain ATCC BAA-1116): arcA (A7MSD7)
- Vibrio cholerae serotype O1 (strain ATCC 39315 / El Tor Inaba N16961): arcA (Q9KUU2)
- Vibrio cholerae serotype O1 (strain ATCC 39541 / Classical Ogawa 395 / O395): arcA (A5F8P7)
- Vibrio cholerae serotype O1 (strain M66-2): arcA (C3LRF4)
- Vibrio parahaemolyticus serotype O3:K6 (strain RIMD 2210633): arcA (Q87LG0)
- Vibrio vulnificus (strain CMCP6): arcA (Q8DCF4)
- Vibrio vulnificus (strain YJ016): arcA (Q7MHF3)

This is EC 3.5.3.6, arginine deiminase.
Other names: arginine dihydrolase
Class: Hydrolases (EC 3.-.-.-) > Acting on carbon-nitrogen bonds, other than peptide bonds (EC 3.5.-.-) > In linear amidines (EC 3.5.3.-)
Comments:
- Also acts on canavanine.
